GRIN3B: pathway-derived functional interactions
Reactome functional interaction network. Organism: Homo sapiens.

- GRIN3B is functionally linked, without direction, to [same complex, shared input] GRIN1, GRIN2A, GRIN2B.